Curated chemical-gene interactions, Comparative Toxicogenomics Database
Organism: Mesocricetus auratus

The compound results in increased expression of mRNA:
- AR (PMID 15862955)

Compound: Thyroid Hormones (MeSH D013963)
